Fexofenadine H1-Antihistamine Blood Vessel Constriction Action Pathway (SMP0175031, PW176718)

Organism: Homo sapiens
Category: Metabolite Pathway / Drug Action

Summary:
Fexofenadine is a selective H1-antagonist for the symptomatic treatment of seasonal allergic rhinitis and chronic idiopathic urticaria. H1-antihistamines interfere with the agonist action of histamine at the H1 receptor and are administered to attenuate inflammatory process in order to treat conditions such as allergic rhinitis, allergic conjunctivitis, and urticaria. H1-antihistamines act on H1 receptors in T-cells to inhibit the immune response, in blood vessels to constrict dilated blood vessels, and in smooth muscles of lungs and intestines to relax those muscles. Allergies causes blood vessel dilation which causes swelling (edema) and fluid leakage. Fexofenadine inhibits the H1 histamine receptor on blood vessel endothelial cells. This normally activates the Gq signalling cascade which activates phospholipase C which catalyzes the production of Inositol 1,4,5-trisphosphate (IP3) and Diacylglycerol (DAG). Because of the inhibition, IP3 doesn't activate the release of calcium from the sarcoplasmic reticulum, and DAG doesn't activate the release of calcium into the cytosol of the endothelial cell. This causes a low concentration of calcium in the cytosol, and it, therefore, cannot bind to calmodulin. Calcium bound calmodulin is required for the activation of the calmodulin-binding domain of nitric oxide synthase. The inhibition of nitric oxide synthesis prevents the activation of myosin light chain phosphatase. This causes an accumulation of myosin light chain-phosphate which causes the muscle to contract and the blood vessel to constrict, decreasing the swelling and fluid leakage from the blood vessels caused by allergens.

Proteins:
Protein kinase C alpha type (PRKCA, P17252); Histamine H1 receptor (HRH1, P35367); Nitric oxide synthase, endothelial (NOS3, P29474); Voltage-dependent P/Q-type calcium channel subunit alpha-1A (CACNA1A, O00555); Voltage-dependent L-type calcium channel subunit beta-1 (CACNB1, Q02641); Voltage-dependent calcium channel subunit alpha-2/delta-2 (CACNA2D2, Q9NY47); Inositol 1,4,5-trisphosphate receptor type 1 (ITPR1, Q14643); Myosin light chain 3 (MYL3, P08590); Calmodulin-1 (CALM1, P0DP23); Myosin light chain kinase, smooth muscle (MYLK, Q15746); Phospholipase; Calmodulin

Genes in the diagram:
GNAQ, PLCB1, PPP1CB

Compounds and other labels in the diagram:
Activation; Calcium; Citrulline; diacylglycerol; FAD; Fexofenadine; Flavin Mononucleotide; Histamine; Hydrogen Ion; Inhibition; Inositol 1,4,5-trisphosphate; L-Arginine; Magnesium; Manganese; NADP; NADPH; Nitric oxide; Oxygen; Phosphatidylinositol 4,5-bisphosphate; Protein; Tetrahydrobiopterin; Water

References:
PMID 22035879, PMID 7913608, PMID 2174351, PMID 26499181, PMID 2890562, PMID 6701456, PMID 6387510, PMID 4074605, PMID 6449094, PMID 29126136, PMID 6385987, PMID 7925473, PMID 12508121, PMID 3417683, PMID 3357795, PMID 2789520